# Transferred to 1.14.12.9
EC 1.13.99.4
Class: Oxidoreductases > Acting on single donors with incorporation of molecular oxygen (oxygenases) > Miscellaneous

[Comment]
Transferred entry: 4-chlorophenylacetate 3,4-dioxygenase. Now EC 1.14.12.9, 4-chlorophenylacetate 3,4-dioxygenase

[History]
EC 1.13.99.4 created 1989, deleted 1992
